[NiFe]-hydrogenase large subunit with unformed NiFe(CO)(CN)2 cofactor (cpd48772) in ModelSEED biochemistry

formula C3H3FeN2NiOR4S4, charge 5; SMILES *S.*S.*[SH]~[Fe+2]([C]#N)([C]#N)[C]#[O+].*[S][Ni+2]

Synonyms: a precursor of large subunit of hydrogenase 3

MetaCyc HyCE-Ni-Fe-CO-CN2

Formed in:
- {[NiFe]-hydrogenase large subunit}-Fe(CO)(CN)2 + Ni-[HypA hydrogenase accessory protein] <=> [NiFe]-hydrogenase large subunit with unformed NiFe(CO)(CN)2 cofactor + a HypA hydrogenase accessory protein (rxn58213)
Consumed in:
- H2O + [NiFe]-hydrogenase large subunit with unformed NiFe(CO)(CN)2 cofactor <=> OLIGOPEPTIDES + holo-[NiFe]-hydrogenase large subunit (rxn58441)
- H2O + [NiFe]-hydrogenase large subunit with unformed NiFe(CO)(CN)2 cofactor <=> C-terminal-32-aminoacid-Peptides + holo-[NiFe]-hydrogenase large subunit (rxn59752)